Pentose phosphate pathway in Pediococcus pentosaceus (strain ATCC 25745 / CCUG 21536 / LMG 10740 / 183-1w)

Class: Carbohydrate degradation

Sub-pathway: D-ribose 5-phosphate from D-ribulose 5-phosphate (non-oxidative stage)
Step 1 of 1: Ribose-5-phosphate isomerase A, gene rpiA (PEPE_1506), UniProt Q03E35, EC 5.3.1.6
  aldehydo-D-ribose 5-phosphate = D-ribulose 5-phosphate [RHEA:14657]
  Evidence for the pathway: by sequence model
